Relations of Homo sapiens MTX1 in Comparative Toxicogenomics Database, through Pathway Commons
Pathway Commons computed the links between genes from records about chemicals. Many just mean that two genes share a chemical or a treatment in the cited papers.

MTX1 is affected by Arsenic Trioxide [PMID 20458559]; Bisphenol B [PMID 34186270]; CGP 52608 [PMID 28238834]; Lactic Acid [PMID 30851411]; N,N,N',N'-tetrakis(2-pyridylmethyl)ethylenediamine [PMID 33645215]; acrylamide [PMID 32763439]; aflatoxin B1 [PMID 27153756]; benzo[a]pyrene [PMID 27901495]; bisphenol F [PMID 34186270]; caffeine [PMID 35688186]; copper(II) oxide [PMID 32285662]; isotretinoin [PMID 20436886]; ivermectin [PMID 32959892]; ozone [PMID 35430440]; perfluorooctanoic acid [PMID 26879310]; testosterone [PMID 33359661].
MTX1 is in a complex with RORA.